Curated chemical-gene interactions, Comparative Toxicogenomics Database
Organism: Rattus norvegicus

Interactions in context:
- 6-(bromomethylene)tetrahydro-3-(1-naphthaleneyl)-2H-pyran-2-one inhibits the reaction [the compound inhibits the reaction [Menthol results in increased activity of TRPM8 protein]] (PMID 19363131)
- 6-(bromomethylene)tetrahydro-3-(1-naphthaleneyl)-2H-pyran-2-one inhibits the reaction [the compound inhibits the reaction [Phenylephrine results in increased activity of TRPM8 protein]] (PMID 19363131)
- the compound binds to and results in increased activity of TRPM8 protein (PMID 19363131)
- the compound inhibits the reaction [Phenylephrine results in increased activity of TRPM8 protein] (PMID 19363131)
- the compound inhibits the reaction [Potassium Chloride results in increased activity of TRPM8 protein] (PMID 19363131)

Compound: icilin (MeSH C490483)
